MNXR171518: reaction in the MetaNetX namespace

Reaction: D-tryptophan (MNXM1373) = L-tryptophan (MNXM741553)
Mass and charge balanced.
Compounds:
- D-tryptophan (MNXM1373; chebi:57719), C11H12N2O2, charge 0, SMILES [NH3+][C@H](CC1=CNC2=C1C=CC=C2)C(=O)[O-]
- L-tryptophan (MNXM741553; chebi:57912), C11H12N2O2, charge 0, SMILES [NH3+][C@@H](CC1=CNC2=C1C=CC=C2)C(=O)[O-]

The same reaction in each source database:
- Rhea 60516: L-tryptophan = D-tryptophan
